1,4-Dihydroxy-2-methylanthraquinone
KEGG compound C10329

Properties:
* Formula: C15H10O4
* Exact mass: 254.0579
* Mol weight: 254.24

Classification:
* Lipids > PK  Polyketides > PK13 Aromatic polyketides > PK1304 Anthracenes and phenanthrenes
* Phytochemical compounds > Polyketides > Anthraquinones > Anthraquinone type

Cross-references:
* CAS: 2589-39-1
* PubChem: 12515
* ChEBI: 28677
* KNApSAcK: C00002815
* NIKKAJI: J490.253J
